D-Glyceraldehyde
KEGG compound C00577

[Properties]
  Formula: C3H6O3
  Exact mass: 90.0317
  Mol weight: 90.08

[Reactions]
  Glycerol + NAD+ <=> D-Glyceraldehyde + NADH + H+ (R01036, EC 1.1.1.21, 1.1.1.72)
  Glycerol + NADP+ <=> D-Glyceraldehyde + NADPH + H+ (R01041, EC 1.1.1.2, 1.1.1.21)
  ATP + D-Glyceraldehyde <=> ADP + D-Glyceraldehyde 3-phosphate (R01059, EC 2.7.1.28)
  D-Glyceraldehyde + NAD+ + H2O <=> D-Glycerate + NADH + H+ (R01752, EC 1.2.1.3)
  D-Fructose 1-phosphate <=> Glycerone phosphate + D-Glyceraldehyde (R02568, EC 4.1.2.13)
  2-Dehydro-3-deoxy-D-gluconate <=> D-Glyceraldehyde + Pyruvate (R08570, EC 4.1.2.51, 4.1.2.55)
  D-Glyceraldehyde + H2O + Oxidized ferredoxin <=> D-Glycerate + H+ + Reduced ferredoxin (R08571, EC 1.2.7.5)
  Methylglyoxal + D-Fructose 1-phosphate <=> D-Glyceraldehyde + 6-Deoxy-5-ketofructose 1-phosphate (R10050, EC 2.2.1.11)
  D-Glyceraldehyde + H2O + Acceptor <=> D-Glycerate + Reduced acceptor (R10324, EC 1.2.99.8)
  D-Glyceraldehyde + NADP+ + H2O <=> D-Glycerate + NADPH + H+ (R10615, EC 1.2.1.89)
  2-Dehydro-3-deoxy-D-galactonate <=> Pyruvate + D-Glyceraldehyde (R10616, EC 4.1.2.51, 4.1.2.55)

[Pathways]
  Pentose phosphate pathway (map00030)
  Fructose and mannose metabolism (map00051)
  Galactose metabolism (map00052)
  Glycerolipid metabolism (map00561)
  Metabolic pathways (map01100)
  Biosynthesis of secondary metabolites (map01110)
  Microbial metabolism in diverse environments (map01120)
  Carbon metabolism (map01200)

[Modules]
  Non-phosphorylative Entner-Doudoroff pathway, gluconate/galactonate => glycerate (M00309)

[Classification]
  Compounds with biological roles > Carbohydrates > Monosaccharides > Aldoses

[Cross-references]
  CAS: 453-17-8 367-47-5
  PubChem: 3856
  ChEBI: 17378
  PDB-CCD: 3GR[PDBj]
  J-GLOBAL: J5.790H J9.119G
